a 1,2-diacyl-sn-glycero-3-phosphate + a 1-acyl-sn-glycero-3-phosphocholine = a 1-acyl-sn-glycero-3-phosphate + a 1,2-diacyl-sn-glycero-3-phosphocholine
Rhea reaction RHEA:67672

Left side:
- a 1,2-diacyl-sn-glycero-3-phosphate [1,2-diacyl-sn-glycerol 3-phosphate(2−)]: CHEBI:58608; formula C5H5O8PR2, charge -2; SMILES [1*]C(=O)OC[C@H](COP(=O)([O-])[O-])OC([2*])=O
- a 1-acyl-sn-glycero-3-phosphocholine [1-O-acyl-sn-glycero-3-phosphocholine]: CHEBI:58168; formula C9H19NO7PR, charge 0; SMILES [1*]C(=O)OC[C@@H](O)COP(=O)([O-])OCC[N+](C)(C)C
Right side:
- a 1-acyl-sn-glycero-3-phosphate [1-acyl-sn-glycerol 3-phosphate(2−)]: CHEBI:57970; formula C4H6O7PR, charge -2; SMILES *C(=O)OC[C@@H](O)COP(=O)([O-])[O-]
- a 1,2-diacyl-sn-glycero-3-phosphocholine [1,2-diacyl-sn-glycero-3-phosphocholine]: CHEBI:57643; formula C10H18NO8PR2, charge 0; SMILES [1*]C(=O)OC[C@H](COP(=O)([O-])OCC[N+](C)(C)C)OC([2*])=O
Reaction SMILES (left to right): [1*]C(=O)OC[C@H](COP(=O)([O-])[O-])OC([2*])=O.[1*]C(=O)OC[C@@H](O)COP(=O)([O-])OCC[N+](C)(C)C>>*C(=O)OC[C@@H](O)COP(=O)([O-])[O-].[1*]C(=O)OC[C@]([H])(COP(=O)([O-])OCC[N+](C)(C)C)OC([2*])=O
Status: approved, chemically balanced.
General form of 2 reaction(s):
- 1-hexadecanoyl-2-(9Z,12Z-octadecadienoyl)-sn-glycero-3-phosphate + 1-hexadecanoyl-sn-glycero-3-phosphocholine = 1-hexadecanoyl-2-(9Z,12Z-octadecadienoyl)-sn-glycero-3-phosphocholine + 1-hexadecanoyl-sn-glycero-3-phosphate (RHEA:43824)
- 1-hexadecanoyl-2-(9Z,12Z-octadecadienoyl)-sn-glycero-3-phosphocholine + 1-(9Z-octadecenoyl)-sn-glycero-3-phosphate = 1-(9Z)-octadecenoyl-2-(9Z,12Z)-octadecadienoyl-sn-glycero-3-phosphate + 1-hexadecanoyl-sn-glycero-3-phosphocholine (RHEA:65036)

Enzymes curated in Swiss-Prot (1 proteins, 1 organisms):
- Drosophila melanogaster (Fruit fly): Taz, Tafazzin (Q9V6G5; physiological direction left-to-right and right-to-left; experimental; PMID:17082194, PMID:19416660)

Literature: PMID:19416660, PMID:17082194
